Causal activity model. Organism: Danio rerio.

1. activity of lmna [mutant phenotype: PMID 34599606]
   is causally upstream of or within skeletal muscle tissue development [mutant phenotype: PMID 34599606]

Gene products: lmna

Model: skeletal muscle development enabled by lmna (D.rerio)